# propane-1,2-diol:NADP+ oxidoreductase
KEGG reaction R02259

Equation
Propane-1,2-diol + NADP+ <=> (S)-Lactaldehyde + NADPH + H+

Compounds
NADPH (C00005, C21H30N7O17P3)
NADP+ (C00006, C21H29N7O17P3)
H+ (C00080, H)
(S)-Lactaldehyde (C00424, C3H6O2)
Propane-1,2-diol (C00583, C3H8O2)

Substrate-product pairs
NADPH / NADP+ (RC00001)
(S)-Lactaldehyde / Propane-1,2-diol (RC00099)

Enzymes
lactaldehyde reductase (NADPH) (EC 1.1.1.55)

Cross-references
RHEA: 15888
